Reaction: H+ + NADPH + dTDP-4-oxo-2,6-dideoxy-L-mannose <-> NADP+ + dTDP-L-olivose (SABIO-RK)